Defective SLC35C1 causes congenital disorder of glycosylation 2C (CDG2C)

Organism: Homo sapiens
Source: Reactome R-HSA-5619078

The human gene SLC35C1 encodes a GDP-fucose transporter that resides on the Golgi membrane and mediates the transport of GDP-fucose into the Golgi lumen. Defects in SLC35C1 cause the congenital disorder of glycosylation type 2C (CDG2C aka leukocyte adhesion deficiency type II, LAD2), an autosomal recessive disorder characterised by moderate to severe psychomotor retardation, mild dysmorphism and impaired neutrophil motility (Lubke et al. 2001, Liu & Hirschberg 2013).
References, PMID: 22527830, 11326280

Part of: SLC transporter disorders

Steps:

1. Defective SLC35C1 does not transport UDP-Fuc from cytosol to Golgi lumen
Failed reaction: it does not take place, and no products form. Normal inputs: GDP-Fuc
Takes place in: cytosol
Defective catalyst: SLC35C1 mutants [Golgi membrane], lacking its normal GDP-fucose transmembrane transporter activity
The human gene SLC35C1 encodes a GDP-fucose transporter that resides on the Golgi membrane and mediates the transport of GDP-fucose into the Golgi lumen. Defects in SLC35C1 cause the congenital disorder of glycosylation type 2C (CDG2C aka leukocyte adhesion deficiency type II, LAD2), an autosomal recessive disorder characterised by moderate to severe psychomotor retardation, mild dysmorphism and impaired neutrophil motility. Mutations causing CDG2C are R147C, T308*, E31* and F168del (Lubke et al. 2001, Dauber et al. 2014).
Where:
  GDP-Fuc = GDP-beta-L-fucose(2-)
  SLC35C1 mutants = any of SLC35C1 E31*, SLC35C1 F168del, SLC35C1 R147C, SLC35C1 T308*
  SLC35C1 F168del: with Deletion of residues 168 to 168
References, PMID: 11326280, 24403049

Participating genes (1): SLC35C1